# BCL2 overepression
KEGG variant 596v1, Homo sapiens
Type: Loss of function
Gene: BCL2  apoptosis regulator Bcl-2 isoform alpha

Variations:
- overexpression

Networks:
- Apoptosis (cancer) (nt06231)
- Small cell lung cancer (nt06267)
- Apoptosis (nt06524)

Diseases:
- Small cell lung cancer (H00013)

Drugs that target it:
- Venetoclax: D10679<JP/US>

References:
- Shivapurkar N et al. Apoptosis and lung cancer: a review. J Cell Biochem 88:885-98 (2003) doi:10.1002/jcb.10440
- Junker K et al. Pathology of small-cell lung cancer. J Cancer Res Clin Oncol 126:361-8 (2000) doi:10.1007/PL00008483
- Ikegaki N et al. Expression of bcl-2 in small cell lung carcinoma cells. Cancer Res 54:6-8 (1994) PMID:8261463
